Organism: Homo sapiens
Source: CollecTRI
Content: signed transcription factor to target gene interactions collected from curated and text-mined resources

Activated targets (28):
- ACAN (aggrecan): ExTRI, NTNU curated; PMID 23625810
- AGTRAP (angiotensin II receptor associated protein): ExTRI, NTNU curated; PMID 21586669
- BCL2L11 (BCL2 like 11): ExTRI, NTNU curated; PMID 16373335, 16738314
- CAPN10 (calpain 10): SIGNOR, TRRUST; PMID 17956589
- CASP2 (caspase 2): SIGNOR, TRRUST; PMID 17956589
- CASP3 (caspase 3): TRRUST; PMID 15930301, 19290488
- CASP7 (caspase 7): TRRUST; PMID 15930301
- CASP8 (caspase 8): TRRUST; PMID 15930301
- CD79A (CD79a molecule): ExTRI, NTNU curated; PMID 9862705
- CD8A (CD8 subunit alpha): ExTRI, GEREDB, NTNU curated; PMID 14500656, 23018457
- CDKN1A (cyclin dependent kinase inhibitor 1A): ExTRI, NTNU curated, TRRUST; PMID 16135801, 18570183, 20599712
- CLDN7 (claudin 7): TRRUST; PMID 19706291
- CLEC4G (C-type lectin domain family 4 member G): TRRUST; PMID 19111020
- DNASE1 (deoxyribonuclease 1): SIGNOR, TRRUST; PMID 17956589
- ELANE (elastase, neutrophil expressed): SIGNOR; PMID 14594802
- FADD (Fas associated via death domain): SIGNOR, TRRUST; PMID 17956589
- IFNG (interferon gamma): CytReg, ExTRI, NTNU curated; PMID 17195845, 19139168, 20574006
- IHH (Indian hedgehog signaling molecule): GEREDB; PMID 17089004
- IL1B (interleukin 1 beta): ExTRI, NTNU curated; PMID 21523770
- ING1 (inhibitor of growth family member 1): SIGNOR, TRRUST; PMID 17956589
- ING4 (inhibitor of growth family member 4): SIGNOR, TRRUST; PMID 17956589
- ITGA4 (integrin subunit alpha 4): ExTRI, GEREDB, NTNU curated; PMID 16164020
- ITGAE (integrin subunit alpha E): ExTRI, GEREDB, NTNU curated; PMID 16034110, 17222403
- LILRB3 (leukocyte immunoglobulin like receptor B3): ExTRI, NTNU curated; PMID 21555536
- TCF4 (transcription factor 4): TRRUST; PMID 24447505
- THBS1 (thrombospondin 1): ExTRI, NTNU curated; PMID 23846726
- TIMP1 (TIMP metallopeptidase inhibitor 1): ExTRI, NTNU curated, TRRUST; PMID 21128246
- TRAF6 (TNF receptor associated factor 6): SIGNOR, TRRUST; PMID 17956589

Repressed targets (31):
- ABCB1 (ATP binding cassette subfamily B member 1): ExTRI, NTNU curated; PMID 15756676
- ABCC1 (ATP binding cassette subfamily C member 1 (ABCC1 blood group)): ExTRI, NTNU curated; PMID 15756676
- AKT1 (AKT serine/threonine kinase 1): ExTRI, NTNU curated; PMID 22231444, 24042352
- BCL2 (BCL2 apoptosis regulator): ExTRI, NTNU curated; PMID 15756676
- BIRC5 (baculoviral IAP repeat containing 5): ExTRI, NTNU curated; PMID 24636883
- CCND1 (cyclin D1): ExTRI, NTNU curated, TRRUST; PMID 15930301, 24042352
- CCR7 (C-C motif chemokine receptor 7): ExTRI, GEREDB, NTNU curated; PMID 16027362
- CD36 (CD36 molecule (CD36 blood group)): TRRUST; PMID 16887969
- CD4 (CD4 molecule): ExTRI, GEREDB, NTNU curated; PMID 12796513, 14500656, 15034051, 16034110, 17878336, 19917777, 23310955, 24836425
- CFLAR (CASP8 and FADD like apoptosis regulator): SIGNOR, TRRUST; PMID 17956589
- CHUK (component of inhibitor of nuclear factor kappa B kinase complex): SIGNOR; PMID 17956589
- CXCL8 (C-X-C motif chemokine ligand 8): GEREDB; PMID 20615577
- HES1 (hes family bHLH transcription factor 1): TRRUST; PMID 19800882
- HSPD1 (heat shock protein family D (Hsp60) member 1): SIGNOR, TRRUST; PMID 17956589
- ICAM3 (intercellular adhesion molecule 3): TRRUST; PMID 22479382
- IKBKB (inhibitor of nuclear factor kappa B kinase subunit beta): SIGNOR; PMID 17956589
- IL4 (interleukin 4): CytReg, ExTRI, GEREDB, NTNU curated; PMID 17195845, 19338776
- ITGB2 (integrin subunit beta 2): GEREDB; PMID 14765120
- JAG1 (jagged canonical Notch ligand 1): ExTRI, NTNU curated, TRRUST; PMID 21637926
- KIR3DL1 (killer cell immunoglobulin like receptor, three Ig domains and long cytoplasmic tail 1): ExTRI, NTNU curated; PMID 15778373
- MMP9 (matrix metallopeptidase 9): TRRUST; PMID 21128246
- MYC (MYC proto-oncogene, bHLH transcription factor): GEREDB, NTNU curated, TRRUST; PMID 20442291, 24447505
- NTRK2 (neurotrophic receptor tyrosine kinase 2): ExTRI, GEREDB, NTNU curated; PMID 17584746
- PEA15 (proliferation and apoptosis adaptor protein 15): SIGNOR, TRRUST; PMID 17956589
- RUNX1 (RUNX family transcription factor 1): ExTRI, NTNU curated, TFactS, TRRUST; PMID 15688019, 17488194, 19403666
- RUNX2 (RUNX family transcription factor 2): GEREDB; PMID 17013873
- SP7 (Sp7 transcription factor): ExTRI, NTNU curated; PMID 17352693
- SPP1 (secreted phosphoprotein 1): ExTRI, NTNU curated; PMID 23774402
- TIAL1 (TIA1 cytotoxic granule associated RNA binding protein like 1): SIGNOR, TRRUST; PMID 17956589
- TXN2 (thioredoxin 2): SIGNOR, TRRUST; PMID 17956589
- WNT4 (Wnt family member 4): TRRUST; PMID 22171134

Targets with no sign in the literature, counted as activated by default (10):
- AXIN2 (axin 2): ExTRI, NTNU curated; PMID 24447505
- CD6 (CD6 molecule): GEREDB, TRRUST; PMID 19446338
- EOMES (eomesodermin): GEREDB, NTNU curated; PMID 19139168, 20399120
- FOXP3 (forkhead box P3): ExTRI, NTNU curated; PMID 19917773
- GZMB (granzyme B): NTNU curated; PMID 19139168
- ITGAL (integrin subunit alpha L): ExTRI, NTNU curated; PMID 12855590, 16164020
- MDM2 (MDM2 proto-oncogene): ExTRI, NTNU curated; PMID 19808967
- NCR1 (natural cytotoxicity triggering receptor 1): ExTRI, NTNU curated; PMID 22253448
- PRF1 (perforin 1): NTNU curated; PMID 19139168
- SLC22A17 (solute carrier family 22 member 17): ExTRI, NTNU curated, Pavlidis2021; PMID 19229297

Transcription factor: RUNX3 (RUNX family transcription factor 3)
